FBXW4 (Homo sapiens): relations recorded in Comparative Toxicogenomics Database
This database curates links between chemicals and genes. Its gene-to-gene pairs are inferred by rule, often only because both genes are linked to the same chemical, so the cited papers may not show a direct effect.

FBXW4 has its expression controlled by NOG [PMID 27188386].
FBXW4 is affected by 2-palmitoylglycerol [PMID 37199045]; N(alpha)-methyl-L-tryptophan [PMID 31054353]; aflatoxin B1 [PMID 27153756]; belinostat [PMID 27188386]; butanal [PMID 26079696]; carbamazepine [PMID 25979313]; cisplatin [PMID 27392435, 27594783]; dorsomorphin [PMID 27188386]; hexamethylene diisocyanate [PMID 25445006]; hydralazine [PMID 17183730]; paracetamol [PMID 29067470]; phenylmercury acetate [PMID 26272509, 27188386]; silicon dioxide [PMID 25895662]; valproic acid [PMID 17183730, 23179753, 25979313, 26272509, 27188386, 28001369 and 1 more]; vorinostat [PMID 27188386].